References for The Plastid Outer Envelope Porin of 21 kDa (OEP21) Family (TC 1.B.29)
============================================================

Bölter, B. and J. Soll. (2001). Ion channels in the outer membranes of chloroplasts and mitochondria: open doors or regulated gates? EMBO J. 20: 1-6.
Bölter, B., J. Soll, K. Hill, R. Hemmler, and R. Wagner. (1999). A rectifying ATP-regulated solute channel in the chloroplastic outer envelope from pea. EMBO. J. 18: 5505-5516.
Hemmler, R., T. Becker, E. Schleiff, B. Bölter, T. Stahl, J. Soll, T.A. Götze, S. Braams, and R. Wagner. (2006). Molecular properties of Oep21, an ATP-regulated anion-selective solute channel from the outer chloroplast membrane. J. Biol. Chem. 281: 12020-12029.